acetyl-CoA:glycerone phosphate C-acetyltransferase
KEGG reaction R11182

## Equation
Glycerone phosphate + Acetyl-CoA <=> 3-Hydroxy-5-phosphooxypentane-2,4-dione + CoA

## Compounds
- CoA (C00010, C21H36N7O16P3S)
- Acetyl-CoA (C00024, C23H38N7O17P3S)
- Glycerone phosphate (C00111, C3H7O6P)
- 3-Hydroxy-5-phosphooxypentane-2,4-dione (C20960, C5H9O7P)

## Substrate-product pairs
- CoA / Acetyl-CoA (RC00004)
- Glycerone phosphate / 3-Hydroxy-5-phosphooxypentane-2,4-dione (RC03384)

## Enzymes
- 3-hydroxy-5-phosphooxypentane-2,4-dione thiolase (EC 2.3.1.245)

## Cross-references
- RHEA: 44739
